Thyroglobulin aminoacrylate (cpd16537) in ModelSEED biochemistry

formula C4H4N2O2R2, charge 0, mass 258.0; SMILES *NC(=O)C(C)=NC(*)=O

Synonyms: Thyroglobulin dehydroalanine; [thyroglobulin]-aminoacrylate; [thyroglobulin]-dehydroalanine

KEGG C16734

Formed in:
- H2O2 + Thyroglobulin 3,5-diiodotyrosine + Thyroglobulin 3-Iodotyrosine <=> 2 H2O + Thyroglobulin triiodothyronine + Thyroglobulin aminoacrylate (rxn12165, EC 1.11.1.8)
- H2O2 + 2 Thyroglobulin 3,5-diiodotyrosine <=> 2 H2O + Thyroglobulin L-thyroxine + Thyroglobulin aminoacrylate (rxn12166, EC 1.11.1.8)
- H2O2 + Thyroglobulin 3,5-diiodotyrosine + Thyroglobulin 3-Iodotyrosine <=> 2 H2O + Thyroglobulin aminoacrylate + [thyroglobulin]-3,3',5-triiodo-L-thyronine (rxn52728)